PUS1 (SGD:S000006133)
Organism: Saccharomyces cerevisiae S288C
Type: Gene Ontology causal activity model

Annotated activities:
- PUS1 has mRNA binding [PMID 23222640]
- PUS1 acts in tRNA pseudouridine synthesis [PMID 10356324]
- PUS1 acts in mRNA pseudouridine synthesis [PMID 25219674]
- PUS1 acts in snRNA pseudouridine synthesis [PMID 10022901]
- PUS1 has pseudouridine synthase activity [PMID 10356324]
- PUS1 has zinc ion binding [PMID 30358795]
Other statements:
- PUS1 (located in nucleus) [PMID 8641292]